MNXR162260: Phospholipase D (18:0/20:5(5Z,8Z,11Z,14Z,17Z)) (phosphatidylethanolamine)

Reaction: 1-octadecanoyl-2-5,8,11,14,17-eicosapentaenoyl-sn-glycerol-3-phosphate (MNXM1093551) + ethanolamine (MNXM218) = Phosphatidylethanolamine(18:0/20:5(5Z,8Z,11Z,14Z,17Z)) (MNXM1093873) + H2O (WATER)
Not balanced or not checked.
Compounds:
- 1-octadecanoyl-2-5,8,11,14,17-eicosapentaenoyl-sn-glycerol-3-phosphate (MNXM1093551; biggM:pa180205n3)
- ethanolamine (MNXM218; chebi:57603), C2H8NO, charge 1, SMILES [NH3+]CCO
- Phosphatidylethanolamine(18:0/20:5(5Z,8Z,11Z,14Z,17Z)) (MNXM1093873; biggM:pe180205n3)
- H2O (WATER; mnx:WATER), H2O, charge 0, SMILES [H]O[H]

The same reaction in each source database:
- BiGG PLDPE_STC_EPA_c (Phospholipase D (18:0/20:5(5Z,8Z,11Z,14Z,17Z)) (phosphatidylethanolamine)): Ethanolamine + H+ + 1-octadecanoyl-2-5,8,11,14,17-eicosapentaenoyl-sn-glycerol-3-phosphate = H2O H2O + Phosphatidylethanolamine(18:0/20:5(5Z,8Z,11Z,14Z,17Z))
